xanthurenic acid
Rattus norvegicus, Comparative Toxicogenomics Database, MeSH C028330

Interactions in context:
- [COL2A1 protein co-treated with Freund's Adjuvant] results in increased abundance of xanthurenic acid (PMID 24709313)

Effects on cell and tissue processes:
- [Indomethacin affects heterocycle metabolic process] which results in decreased abundance of xanthurenic acid, in Urine (PMID 36868495)
- [Cisplatin affects regulation of metabolic process] which results in decreased abundance of xanthurenic acid, in Urine (PMID 31926187)
- [Soot affects regulation of metabolic process] which results in decreased abundance of xanthurenic acid, in Serum (PMID 31437482)
- [methylmercuric chloride affects tryptophan metabolic process] which results in increased abundance of xanthurenic acid, in Feces (PMID 31918252)
